Pathway: molybdopterin biosynthesis
Organism: Synechococcus elongatus (strain ATCC 33912 / PCC 7942 / FACHB-805) (Anacystis nidulans R2)

Class: Cofactor biosynthesis

Member: GTP 3',8-cyclase, gene moaA (Synpcc7942_1282), UniProt Q56211, EC 4.1.99.22
  GTP + AH2 + S-adenosyl-L-methionine = (8S)-3',8-cyclo-7,8-dihydroguanosine 5'-triphosphate + 5'-deoxyadenosine + L-methionine + A + H(+) [RHEA:49576]
  Cofactors: [4Fe-4S] cluster
  Evidence for the pathway: by sequence model
Member: Molybdenum cofactor biosynthesis bifunctional protein, gene moaCB (Synpcc7942_1285), UniProt Q56208, EC 4.6.1.17
  (8S)-3',8-cyclo-7,8-dihydroguanosine 5'-triphosphate = cyclic pyranopterin phosphate + diphosphate [RHEA:49580]
  Function: Catalyzes the conversion of (8S)-3',8-cyclo-7,8-dihydroguanosine 5'-triphosphate to cyclic pyranopterin monophosphate (cPMP).
  Evidence for the pathway: by similarity
Member: Molybdopterin synthase sulfur carrier subunit, gene moaD (Synpcc7942_1284), UniProt Q56209
  Function: Involved in sulfur transfer in the conversion of molybdopterin precursor Z to molybdopterin.
Member: Molybdopterin synthase catalytic subunit, gene moaE (Synpcc7942_1283), UniProt Q56210, EC 2.8.1.12
  2 [molybdopterin-synthase sulfur-carrier protein]-C-terminal-Gly-aminoethanethioate + cyclic pyranopterin phosphate + H2O = molybdopterin + 2 [molybdopterin-synthase sulfur-carrier protein]-C-terminal Gly-Gly + 2 H(+) [RHEA:26333]
Member: Molybdopterin molybdenumtransferase, gene moeA (Synpcc7942_1286), UniProt Q56207, EC 2.10.1.1
  adenylyl-molybdopterin + molybdate = Mo-molybdopterin + AMP + H(+) [RHEA:35047]
  Cofactors: Mg(2+)
